A compound

[Properties]
  Formula: C18H19NO4
  Exact mass: 313.1314
  Mol weight: 313.35

[Classification]
  Pesticides > Pesticides > Fungicides > Strobilurin fungicides

Name of this compound: Kresoxim-methyl
KEGG compound C11017
Also called: BAS 490 F

[Cross-references]
  CAS: 143390-89-0
  PubChem: 13200
  ChEBI: 2962
  NIKKAJI: J588.356C
